Reaction: H2O + Glutaryl-CoA <-> Coenzyme A + Glutarate (SABIO-RK)

Homo sapiens: Thiolester hydrolases (EC 3.1.2), ACOT13 (Q9NPJ3). Source: Crystal structure of human thioesterase superfamily member 2 (PMID 16934754).
  H2O + Glutaryl-CoA => Coenzyme A + Glutarate; tissue brain; rate law Michaelis-Menten; recombinant; pH 7.5, 25 °C; Km(Glutaryl-CoA) 0.00067 ± 5e-05 M, concentration(Glutaryl-CoA) 8e-06 M, kcat/Km(Glutaryl-CoA) 750 M^-1 s^-1, kcat 0.05 ± 0.002 s^-1
Homo sapiens: palmitoyl-CoA hydrolase (EC 3.1.2.2), ACOT4 (Q8N9L9). Source: Analysis of the mouse and human acyl-CoA thioesterase (ACOT) gene clusters shows that convergent, functional evolution results in a reduced number of human peroxisomal ACOTs (PMID 16940157).
  H2O + Glutaryl-CoA => Glutarate + Coenzyme A; tissue liver; recombinant; pH 7.4; Km(Glutaryl-CoA) 0.000147 M, Vmax 2.2e-06 mol s^-1 g^-1
Homo sapiens: acyl-CoA hydrolase (EC 3.1.2.20), ACOT13 (Q9NPJ3). Source: The mechanisms of human hotdog-fold thioesterase 2 (hTHEM2) substrate recognition and catalysis illuminated by a structure and function based analysis (PMID 19170545).
  Glutaryl-CoA + H2O => Glutarate + Coenzyme A; rate law Michaelis-Menten; recombinant; pH 7.5, 25 °C; kcat 0.05 ± 0.002 s^-1, kcat/Km(Glutaryl-CoA) 750 M^-1 s^-1, Km(Glutaryl-CoA) 0.00067 ± 5e-05 M